geranyl-diphosphate:3-[(Z)-2-isocyanoethenyl]-1H-indole geranyltransferase
KEGG reaction R12089

Equation
Geranyl diphosphate + 3-[(Z)-2-Isocyanoethenyl]-1H-indole <=> 3-Geranyl-3-[(Z)-2-isocyanoethenyl]-1H-indole + Diphosphate

Compounds
  Diphosphate (C00013, H4P2O7)
  Geranyl diphosphate (C00341, C10H20O7P2)
  3-Geranyl-3-[(Z)-2-isocyanoethenyl]-1H-indole (C21837, C21H24N2)
  3-[(Z)-2-Isocyanoethenyl]-1H-indole (C21893, C11H8N2)

Substrate-product pairs
  3-Geranyl-3-[(Z)-2-isocyanoethenyl]-1H-indole / 3-[(Z)-2-Isocyanoethenyl]-1H-indole (RC03526)

Enzymes
  3-geranyl-3-[(Z)-2-isocyanoethenyl]indole synthase (EC 2.5.1.146)

Orthologs
  3-geranyl-3-[(Z)-2-isocyanoethenyl]indole synthase (famD2, K22841)

Cross-references
  RHEA: 17352
